One subsystem of Lesiczka2024 - Genome-scale metabolic model of Rickettsia helvetica (BioModels MODEL2404170002), a genome-scale metabolic model of Rickettsia helvetica: 7 reactions and 7 genes.
The model assigns no subsystems; reactions are grouped by the KEGG pathway of their KEGG reaction, so a group may be only a fragment of its pathway.

1. Fumarase, EC 4.2.1.2
   Fumarate + H2O <-> L-Malate  (cytosol)
   Genes: Ir9_Rh_00109

2. Malate dehydrogenase, EC 1.1.1.299, 1.1.1.37
   L-Malate + NAD+ <-> H+ + NADH + Oxaloacetate  (cytosol)
   Genes: Ir9_Rh_01136

3. Citrate synthase, EC 2.3.3.1, 2.3.3.16, 2.3.3.3
   Acetyl-CoA + H2O + Oxaloacetate -> Citrate + CoA + H+  (cytosol)
   Genes: Ir9_Rh_00450

4. Aconitase (half-reaction A, Citrate hydro-lyase), EC 4.2.1.3
   Citrate <-> Cis-Aconitate + H2O  (cytosol)
   Genes: Ir9_Rh_00351

5. Aconitase (half-reaction B, Isocitrate hydro-lyase), EC 4.2.1.3
   Cis-Aconitate + H2O <-> Isocitrate  (cytosol)
   Genes: Ir9_Rh_00351

6. Isocitrate dehydrogenase (NAD), EC 1.1.1.286, 1.1.1.41
   Isocitrate + NAD+ <-> 2-Oxoglutarate + CO2 + NADH  (cytosol)
   Genes: Ir9_Rh_00937

7. Succinyl-CoA synthetase (ADP-forming), EC 6.2.1.5
   ATP + CoA + Succinate <-> ADP + Phosphate + Succinyl-CoA  (cytosol)
   Genes: Ir9_Rh_01223 or (Ir9_Rh_01223 and Ir9_Rh_01224)

Subsystem: Citrate cycle (TCA cycle)